D-galactose 6-phosphate degradation in Streptococcus pyogenes serotype M28 (strain MGAS6180)

Class: Carbohydrate metabolism

Sub-pathway: D-tagatose 6-phosphate from D-galactose 6-phosphate
Step 1 of 1: Galactose-6-phosphate isomerase subunit LacA 1, gene lacA1 (M28_Spy1441), UniProt Q48RV9, EC 5.3.1.26
  aldehydo-D-galactose 6-phosphate = keto-D-tagatose 6-phosphate [RHEA:13033]
  Evidence for the pathway: by sequence model
Step 1 of 1: Galactose-6-phosphate isomerase subunit LacA 2, gene lacA2 (M28_Spy1628), UniProt Q48RC2, EC 5.3.1.26
  aldehydo-D-galactose 6-phosphate = keto-D-tagatose 6-phosphate [RHEA:13033]
  Evidence for the pathway: by sequence model
Step 1 of 1: Galactose-6-phosphate isomerase subunit LacB 1, gene lacB1 (M28_Spy1440), UniProt Q48RW0, EC 5.3.1.26
  aldehydo-D-galactose 6-phosphate = keto-D-tagatose 6-phosphate [RHEA:13033]
  Evidence for the pathway: by sequence model
Step 1 of 1: Galactose-6-phosphate isomerase subunit LacB 2, gene lacB2 (M28_Spy1627), UniProt Q48RC3, EC 5.3.1.26
  aldehydo-D-galactose 6-phosphate = keto-D-tagatose 6-phosphate [RHEA:13033]
  Evidence for the pathway: by sequence model
